Type: complex
Organism: Homo sapiens

Curated causal relations that act on it:
GLI1 (Transcription activator GLI1) is a component of [this complex].
  Evidence (PMID 32766732; Homo sapiens, PANC-1 cell; GLI2 and GLI1 heterodimerize via the Zn-finger domain): GLI1 and GLI2 were shown to co-immunoprecipitate in PANC1 pancreatic cancer cells and RMS13 rhabdomyosarcoma cells. Chromatin immunoprecipitation showed that GLI1 and GLI2 occupied the same regions at the BCL2, MYCN and CCND1 promoters. Furthermore, depletion of GLI1 inhibited GLI2 occupancy at these promoters, suggesting that [this complex] interaction is required for the recruitment of GLI2 to these sites.

GLI2 (Transcription activator GLI2) is a component of [this complex].
  Evidence (PMID 32766732; Homo sapiens, PANC-1 cell; GLI2 and GLI1 heterodimerize via the Zn-finger domain): GLI1 and GLI2 were shown to co-immunoprecipitate in PANC1 pancreatic cancer cells and RMS13 rhabdomyosarcoma cells. Chromatin immunoprecipitation showed that GLI1 and GLI2 occupied the same regions at the BCL2, MYCN and CCND1 promoters. Furthermore, depletion of GLI1 inhibited GLI2 occupancy at these promoters, suggesting that [this complex] interaction is required for the recruitment of GLI2 to these sites.

Regulated entity: GLI1/GLI2
Identifier: SIGNOR-C450
Members: GLI1, GLI2